L-methionine biosynthesis via salvage pathway in Salmonella paratyphi A (strain AKU_12601)

Class: Amino-acid biosynthesis

Sub-pathway: S-methyl-5-thio-alpha-D-ribose 1-phosphate from S-methyl-5'-thioadenosine (hydrolase route)
Step 1 of 2: 5'-methylthioadenosine/S-adenosylhomocysteine nucleosidase, gene mtnN (SSPA0206), UniProt B5BL87, EC 3.2.2.9
  S-adenosyl-L-homocysteine + H2O = S-(5-deoxy-D-ribos-5-yl)-L-homocysteine + adenine [RHEA:17805]
  S-methyl-5'-thioadenosine + H2O = 5-(methylsulfanyl)-D-ribose + adenine [RHEA:13617]
  5'-deoxyadenosine + H2O => 5-deoxy-D-ribose + adenine [RHEA:29859]
  Evidence for the pathway: by sequence model
